Reaction: (S)-1-hydroxy-cis-N-methylcanadine + [Oxidized NADPH---hemoprotein reductase] + H2O = [Reduced NADPH---hemoprotein reductase] + (S)-cis-N-methylcanadine + O2
Not balanced or not checked.

The same reaction in each source database:
- KEGG: (S)-cis-N-Methylcanadine + [Reduced NADPH---hemoprotein reductase] + Oxygen <=> (S)-1-Hydroxy-cis-N-methylcanadine + [Oxidized NADPH---hemoprotein reductase] + H2O

Names: (S)-N-methylcanadine,[reduced NADPH---hemoprotein reductase]:oxygen oxidoreductase (1-hydroxylating); (S)-N-methylcanadine 1-hydroxylase
EC numbers: 1.14.14.166 ((S)-N-methylcanadine 1-hydroxylase)
Source identifiers: KEGG R11687
MetaNetX MNXR163435
